MNXR131535: 4-coumarate--CoA ligase

Reaction: diphosphate (MNXM11) + 4-Methoxycinnamoyl-CoA (MNXM166403) + AMP (MNXM728294) = 3 H(+) (MNXM1) + ATP (MNXM3) + CoA (MNXM727276) + 4-methoxycinnamic acid (MNXM735085)
Mass and charge balanced.
Compounds:
- diphosphate (MNXM11; chebi:33019), HO7P2, charge -3, SMILES [H]OP(=O)([O-])OP(=O)([O-])[O-]
- 4-Methoxycinnamoyl-CoA (MNXM166403; sabiorkM:28039), C31H44N7O18P3S, charge 0, SMILES COC1=CC=C(/C=C/C(=O)SCCN=C(O)CCN=C(O)[C@H](O)C(C)(C)COP(=O)(O)OP(=O)(O)OC[C@H]2O[C@@H](N3C=NC4=C(N)N=CN=C43)[C@H](O)[C@@H]2OP(=O)(O)O)C=C1
- AMP (MNXM728294; chebi:456215), C10H12N5O7P, charge -2, SMILES NC1=NC=NC2=C1N=CN2[C@@H]1O[C@H](COP(=O)([O-])[O-])[C@@H](O)[C@H]1O
- H(+) (MNXM1; mnx:PROTON), H, charge 1, SMILES [H+]
- ATP (MNXM3; chebi:30616), C10H12N5O13P3, charge -4, SMILES NC1=NC=NC2=C1N=CN2[C@@H]1O[C@H](COP(=O)([O-])OP(=O)([O-])OP(=O)([O-])[O-])[C@@H](O)[C@H]1O
- CoA (MNXM727276; chebi:57287), C21H32N7O16P3S, charge -4, SMILES CC(C)(COP(=O)([O-])OP(=O)([O-])OC[C@H]1O[C@@H](N2C=NC3=C2N=CN=C3N)[C@H](O)[C@@H]1OP(=O)([O-])[O-])[C@@H](O)C(=O)NCCC(=O)NCCS
- 4-methoxycinnamic acid (MNXM735085; chebi:48541), C10H10O3, charge 0, SMILES COC1=CC=C(C=CC(=O)O)C=C1
EC numbers: 6.2.1.12 (4-coumarate--CoA ligase)

The same reaction in each source database:
- SABIO-RK 12844: ATP + Coenzyme A + 4-Methoxycinnamate = Diphosphate + AMP + 4-Methoxycinnamoyl-CoA
